3-fluoro-5-(2-(2-(fluoromethyl)thiazol-4-yl)ethynyl)benzonitrile
Homo sapiens, Comparative Toxicogenomics Database, MeSH C522844

3-fluoro-5-(2-(2-(fluoromethyl)thiazol-4-yl)ethynyl)benzonitrile binds to protein:
- GRM5 (PMID 21207959)
